# 3-demethylubiquinone-9 3-methyltransferase (ubiG, PA3171); also called 3,4-dihydroxy-5-hexaprenylbenzoate methyltransferase, DHHB methyltransferase

Organism: Pseudomonas aeruginosa PAO1
General function: Involved in 2-polyprenyl-6-methoxy-1,4-benzoquinone methyltransferase activity
Specific function: S-adenosyl-L-methionine + 3- demethylubiquinone-9 = S-adenosyl-L-homocysteine + ubiquinone-9

## Pathways
Metabolic pathways (pae01100); Ubiquinone and other terpenoid-quinone biosynthesis (pae00130)

## Reactions
2-Polyprenyl-6-hydroxyphenol + S-Adenosylmethionine <=> 2-Polyprenyl-6-methoxyphenol + S-Adenosylhomocysteine
2-Polyprenyl-3-methyl-5-hydroxy-6-methoxy-1,4-benzoquinone + S-Adenosylmethionine <=> Ubiquinone-1 + S-Adenosylhomocysteine
2-octaprenyl-3-methyl-5-hydroxy-6-methoxy-1,4-benzoquinone + S-adenosyl-L-methionine => S-Adenosylhomocysteine + Ubiquinol-8 + Hydrogen ion

## Metabolites
2-methoxy-6-(all-trans-octaprenyl)phenol; 2-Octaprenyl-6-hydroxyphenol; 2-Octaprenyl-6-methoxyphenol; 3-demethylubiquinol-8; Hydrogen ion; S-Adenosylhomocysteine; S-Adenosylmethionine; Ubiquinol-7; Ubiquinol-8; Ubiquinol-9; Ubiquinone-1; Ubiquinone-2; Ubiquinone-6; Ubiquinone-7; Ubiquinone-8; Ubiquinone-9

## Gene Ontology
Function: 2-polyprenyl-6-methoxy-1,4-benzoquinone methyltransferase activity; C-methyltransferase activity; catalytic activity; methyltransferase activity; quinone cofactor methyltransferase activity; transferase activity; transferase activity, transferring one-carbon groups
Process: cellular metabolic process; coenzyme metabolic process; cofactor metabolic process; metabolic process; oxidoreduction coenzyme metabolic process; ubiquinone biosynthetic process; ubiquinone metabolic process